Firre mouse PMID:31738164
Organism: Mus musculus
Type: Gene Ontology causal activity model

Activities:
1. activity of Firre [mutant phenotype: PMID 31738164]
   is causally upstream of or within gene expression [mutant phenotype: PMID 31738164]

Gene products: Firre